Organism: Polaromonas naphthalenivorans (strain CJ2)

Sub-pathway: CO(2) and NH(3) from urea (urease route)
Step 1 of 1: Urease subunit gamma, gene ureA (Pnap_0977), UniProt A1VKW6, EC 3.5.1.5
  urea + 2 H2O + H(+) = hydrogencarbonate + 2 NH4(+) [RHEA:20557]
  Location: Cytoplasm
  Evidence for the pathway: by sequence model
Step 1 of 1: Urease subunit beta, gene ureB (Pnap_0975), UniProt A1VKW4, EC 3.5.1.5
  urea + 2 H2O + H(+) = hydrogencarbonate + 2 NH4(+) [RHEA:20557]
  Location: Cytoplasm
  Evidence for the pathway: by sequence model
Step 1 of 1: Urease subunit alpha, gene ureC (Pnap_0974), UniProt A1VKW3, EC 3.5.1.5
  urea + 2 H2O + H(+) = hydrogencarbonate + 2 NH4(+) [RHEA:20557]
  Cofactors: Ni cation
  Location: Cytoplasm
  Evidence for the pathway: by sequence model

Pathway: urea degradation (nitrogen metabolism) in Polaromonas naphthalenivorans (strain CJ2).
